Organism: Thermococcus gammatolerans (strain DSM 15229 / JCM 11827 / EJ3)

Member: Probable cobyric acid synthase, gene cobQ (TGAM_0535), UniProt C5A475
  Function: Catalyzes amidations at positions B, D, E, and G on adenosylcobyrinic A,C-diamide. NH(2) groups are provided by glutamine, and one molecule of ATP is hydrogenolyzed for each amidation.
  Evidence for the pathway: by sequence model

Sub-pathway: adenosylcobalamin from cob(II)yrinate a,c-diamide
Step 7 of 7: Adenosylcobinamide-GDP ribazoletransferase, gene cobS (TGAM_0538), UniProt C5A478, EC 2.7.8.26
  alpha-ribazole + adenosylcob(III)inamide-GDP = adenosylcob(III)alamin + GMP + H(+) [RHEA:16049]
  alpha-ribazole 5'-phosphate + adenosylcob(III)inamide-GDP = adenosylcob(III)alamin 5'-phosphate + GMP + H(+) [RHEA:23560]
  Cofactors: Mg(2+)
  Location: Cell membrane; Multi-pass membrane protein
  Function: Joins adenosylcobinamide-GDP and alpha-ribazole to generate adenosylcobalamin (Ado-cobalamin). Also synthesizes adenosylcobalamin 5'-phosphate from adenosylcobinamide-GDP and alpha-ribazole 5'-phosphate.
  Evidence for the pathway: by sequence model

Pathway: adenosylcobalamin biosynthesis (cofactor biosynthesis) in Thermococcus gammatolerans (strain DSM 15229 / JCM 11827 / EJ3).
